# rhamnogalacturonan acetylesterase
KEGG ortholog K15530
Symbol: RGAE
EC: 3.1.1.86

## Functional classification
  KEGG Orthology (KO) > Not Included in Pathway or Brite > Unclassified: metabolism > Enzymes with EC numbers
  Enzymes > 3. Hydrolases > 3.1  Acting on ester bonds > 3.1.1  Carboxylic-ester hydrolases > 3.1.1.86  rhamnogalacturonan acetylesterase

## Cross-references
  GO: 0046575

## References
  Kauppinen S et al. Molecular cloning and characterization of a rhamnogalacturonan acetylesterase from Aspergillus aculeatus. Synergism between rhamnogalacturonan degrading enzymes. J Biol Chem 270:27172-8 (1995) PMID:7592973
